Class: enzyme

Members:
- STE20 related adaptor alpha: STRADA (STE20 related adaptor alpha)
- STE20 related adaptor beta: STRADB (STE20 related adaptor beta)

Target family: STLK subfamily